RHEA:42612: a plastoquinone + NADPH + (n+1) H(+)(in) = a plastoquinol + NADP(+) + n H(+)(out) (part 2 of 5)

Left side:
- a plastoquinone: POLYMER:9562; formula C8H8O2(C5H8)n, charge (0)(0)n; polymer of CHEBI:17757
- NADPH [NADPH(4−)]: CHEBI:57783; formula C21H26N7O17P3, charge -4; SMILES NC(=O)C1=CN([C@@H]2O[C@H](COP(=O)([O-])OP(=O)([O-])OC[C@H]3O[C@@H](n4cnc5c(N)ncnc54)[C@H](OP(=O)([O-])[O-])[C@@H]3O)[C@@H](O)[C@H]2O)C=CC1
- n+1 x H(+) [hydron] (inside): CHEBI:15378; formula H, charge 1; SMILES [H+]
Right side:
- a plastoquinol: POLYMER:9561; formula C8H10O2(C5H8)n, charge (0)(0)n; polymer of CHEBI:62192
- NADP(+) [NADP(3−)]: CHEBI:58349; formula C21H25N7O17P3, charge -3; SMILES NC(=O)c1ccc[n+]([C@@H]2O[C@H](COP(=O)([O-])OP(=O)([O-])OC[C@H]3O[C@@H](n4cnc5c(N)ncnc54)[C@H](OP(=O)([O-])[O-])[C@@H]3O)[C@@H](O)[C@H]2O)c1
- n x H(+) [hydron] (outside): CHEBI:15378; formula H, charge 1; SMILES [H+]
Status: approved, transport across a membrane, chemically balanced.

- Constancea nevinii (Nevin's woolly sunflower) (Eriophyllum nevinii): ndhI, NAD(P)H-quinone oxidoreductase subunit I, chloroplastic (Q8HVS8; by sequence model)
- Crocosphaera subtropica (strain ATCC 51142 / BH68) (Cyanothece sp. (strain ATCC 51142)): ndhL, NAD(P)H-quinone oxidoreductase subunit L (B1WNP9; by sequence model); ndhI, NAD(P)H-quinone oxidoreductase subunit I (B1WPK3; by sequence model); ndhA, NAD(P)H-quinone oxidoreductase subunit 1 (B1WPK4; by sequence model); ndhM, NAD(P)H-quinone oxidoreductase subunit M (B1WTG3; by sequence model); ndhB, NAD(P)H-quinone oxidoreductase subunit 2 (B1WUS5; by sequence model); ndhN, NAD(P)H-quinone oxidoreductase subunit N (B1WYX9; by sequence model); ndhJ, NAD(P)H-quinone oxidoreductase subunit J (B1WZG0; by sequence model); ndhK, NAD(P)H-quinone oxidoreductase subunit K (B1WZG1; by sequence model); ndhC, NAD(P)H-quinone oxidoreductase subunit 3 (B1WZG2; by sequence model); ndhO, NAD(P)H-quinone oxidoreductase subunit O (B1WZP7; by sequence model)
- Crucihimalaya wallichii (Rock-cress) (Arabidopsis campestris): ndhJ, NAD(P)H-quinone oxidoreductase subunit J, chloroplastic (A4QKT4; by sequence model); ndhK, NAD(P)H-quinone oxidoreductase subunit K, chloroplastic (A4QKT5; by sequence model); ndhC, NAD(P)H-quinone oxidoreductase subunit 3, chloroplastic (A4QKT6; by sequence model); ndhF, NAD(P)H-quinone oxidoreductase subunit 5, chloroplastic (A4QKY1); ndhD, NAD(P)H-quinone oxidoreductase chain 4, chloroplastic (A4QKY4; by sequence model); ndhE, NAD(P)H-quinone oxidoreductase subunit 4L, chloroplastic (A4QKY6; by sequence model); ndhG, NAD(P)H-quinone oxidoreductase subunit 6, chloroplastic (A4QKY7); ndhI, NAD(P)H-quinone oxidoreductase subunit I, chloroplastic (A4QKY8; by sequence model); ndhA, NAD(P)H-quinone oxidoreductase subunit 1, chloroplastic (A4QKY9; by sequence model); ndhH, NAD(P)H-quinone oxidoreductase subunit H, chloroplastic (A4QKZ0; by sequence model)
- Cryptomeria japonica (Japanese cedar) (Cupressus japonica): ndhC, NAD(P)H-quinone oxidoreductase subunit 3, chloroplastic (B1VKF4; by sequence model); ndhK, NAD(P)H-quinone oxidoreductase subunit K, chloroplastic (B1VKF5; by sequence model); ndhJ, NAD(P)H-quinone oxidoreductase subunit J, chloroplastic (B1VKF6; by sequence model); ndhD, NAD(P)H-quinone oxidoreductase chain 4, chloroplastic (B1VKI4; by sequence model); ndhE, NAD(P)H-quinone oxidoreductase subunit 4L, chloroplastic (B1VKI6; by sequence model); ndhG, NAD(P)H-quinone oxidoreductase subunit 6, chloroplastic (B1VKI7); ndhH, NAD(P)H-quinone oxidoreductase subunit H, chloroplastic (B1VKJ0; by sequence model); ndhF, NAD(P)H-quinone oxidoreductase subunit 5, chloroplastic (B1VKJ3)
- Cucumis sativus (Cucumber): ndhB1, NAD(P)H-quinone oxidoreductase subunit 2 A, chloroplastic (P0CC50; by sequence model); ndhB2, NAD(P)H-quinone oxidoreductase subunit 2 B, chloroplastic (P0CC51; by sequence model); ndhA, NAD(P)H-quinone oxidoreductase subunit 1, chloroplastic (Q2QD36; by sequence model); ndhI, NAD(P)H-quinone oxidoreductase subunit I, chloroplastic (Q2QD37; by sequence model); ndhG, NAD(P)H-quinone oxidoreductase subunit 6, chloroplastic (Q2QD38); ndhE, NAD(P)H-quinone oxidoreductase subunit 4L, chloroplastic (Q2QD39; by sequence model); ndhF, NAD(P)H-quinone oxidoreductase subunit 5, chloroplastic (Q2QD43); ndhC, NAD(P)H-quinone oxidoreductase subunit 3, chloroplastic (Q4VZH0; by sequence model); ndhK, NAD(P)H-quinone oxidoreductase subunit K, chloroplastic (Q4VZH1; by sequence model); ndhJ, NAD(P)H-quinone oxidoreductase subunit J, chloroplastic (Q4VZH2; by sequence model); ndhH, NAD(P)H-quinone oxidoreductase subunit H, chloroplastic (Q4VZL2; by sequence model); ndhD, NAD(P)H-quinone oxidoreductase chain 4, chloroplastic (Q4VZL8; by sequence model)
- Cyanothece sp. (strain PCC 7425 / ATCC 29141): ndhK2, NAD(P)H-quinone oxidoreductase subunit K 2 (B8HLE8); ndhA, NAD(P)H-quinone oxidoreductase subunit 1 (B8HQP5; by sequence model); ndhI, NAD(P)H-quinone oxidoreductase subunit I (B8HQP6; by sequence model); ndhK1, NAD(P)H-quinone oxidoreductase subunit K 1 (B8HQR6; by sequence model); ndhN, NAD(P)H-quinone oxidoreductase subunit N (B8HUU1; by sequence model); ndhO, NAD(P)H-quinone oxidoreductase subunit O (B8HX52; by sequence model)
- Cycas taitungensis (Prince sago) (Cycas taiwaniana): ndhJ, NAD(P)H-quinone oxidoreductase subunit J, chloroplastic (A6H5H7; by sequence model); ndhK, NAD(P)H-quinone oxidoreductase subunit K, chloroplastic (A6H5H8; by sequence model); ndhC, NAD(P)H-quinone oxidoreductase subunit 3, chloroplastic (A6H5H9; by sequence model); ndhF, NAD(P)H-quinone oxidoreductase subunit 5, chloroplastic (A6H5N8); ndhD, NAD(P)H-quinone oxidoreductase chain 4, chloroplastic (A6H5P2; by sequence model); ndhE, NAD(P)H-quinone oxidoreductase subunit 4L, chloroplastic (A6H5P4; by sequence model); ndhG, NAD(P)H-quinone oxidoreductase subunit 6, chloroplastic (A6H5P5); ndhA, NAD(P)H-quinone oxidoreductase subunit 1, chloroplastic (A6H5P7; by sequence model); ndhH, NAD(P)H-quinone oxidoreductase subunit H, chloroplastic (A6H5P8; by sequence model); ndhB1, NAD(P)H-quinone oxidoreductase subunit 2 A, chloroplastic (P0CC52; by sequence model); ndhB2, NAD(P)H-quinone oxidoreductase subunit 2 B, chloroplastic (P0CC53; by sequence model)
- Cymophora venezuelensis: ndhI, NAD(P)H-quinone oxidoreductase subunit I, chloroplastic (Q8HVU3; by sequence model)
- Dahlia coccinea (Red dahlia): ndhI, NAD(P)H-quinone oxidoreductase subunit I, chloroplastic (Q8HVU2; by sequence model)
- Damnxanthodium calvum (Perymenium calvum): ndhI, NAD(P)H-quinone oxidoreductase subunit I, chloroplastic (Q8HVU1; by sequence model)
- Dampiera diversifolia (Blue dampiera): ndhF, NAD(P)H-quinone oxidoreductase subunit 5, chloroplastic (Q32126)
- Daucus carota (Wild carrot): ndhB1, NAD(P)H-quinone oxidoreductase subunit 2 A, chloroplastic (P0CC54; by sequence model); ndhB2, NAD(P)H-quinone oxidoreductase subunit 2 B, chloroplastic (P0CC55; by sequence model); ndhH, NAD(P)H-quinone oxidoreductase subunit H, chloroplastic (Q0G9Q6; by sequence model); ndhA, NAD(P)H-quinone oxidoreductase subunit 1, chloroplastic (Q0G9Q7; by sequence model); ndhI, NAD(P)H-quinone oxidoreductase subunit I, chloroplastic (Q0G9Q8; by sequence model); ndhG, NAD(P)H-quinone oxidoreductase subunit 6, chloroplastic (Q0G9Q9); ndhE, NAD(P)H-quinone oxidoreductase subunit 4L, chloroplastic (Q0G9R0; by sequence model); ndhD, NAD(P)H-quinone oxidoreductase chain 4, chloroplastic (Q0G9R2; by sequence model); ndhF, NAD(P)H-quinone oxidoreductase subunit 5, chloroplastic (Q0G9R5); ndhC, NAD(P)H-quinone oxidoreductase subunit 3, chloroplastic (Q0G9V7; by sequence model); ndhK, NAD(P)H-quinone oxidoreductase subunit K, chloroplastic (Q0G9V8; by sequence model); ndhJ, NAD(P)H-quinone oxidoreductase subunit J, chloroplastic (Q0G9V9; by sequence model)
- Delilia biflora (Delilia berteroi): ndhI, NAD(P)H-quinone oxidoreductase subunit I, chloroplastic (Q8HVU0; by sequence model)
- Desmanthodium fruticosum: ndhI, NAD(P)H-quinone oxidoreductase subunit I, chloroplastic (Q8HVT9; by sequence model)
- Digitalis grandiflora (Yellow foxglove): ndhF, NAD(P)H-quinone oxidoreductase subunit 5, chloroplastic (Q32131)
- Dimeresia howellii (Doublet): ndhI, NAD(P)H-quinone oxidoreductase subunit I, chloroplastic (Q8HVT8; by sequence model)
- Dimerostemma vestitum: ndhI, NAD(P)H-quinone oxidoreductase subunit I, chloroplastic (Q8HVT7; by sequence model)
- Dioscorea elephantipes (Elephant's foot yam) (Testudinaria elephantipes): ndhJ, NAD(P)H-quinone oxidoreductase subunit J, chloroplastic (A6MML0; by sequence model); ndhK, NAD(P)H-quinone oxidoreductase subunit K, chloroplastic (A6MML1; by sequence model); ndhC, NAD(P)H-quinone oxidoreductase subunit 3, chloroplastic (A6MML2; by sequence model); ndhH, NAD(P)H-quinone oxidoreductase subunit H, chloroplastic (A6MMQ7; by sequence model); ndhI, NAD(P)H-quinone oxidoreductase subunit I, chloroplastic (A6MMQ9; by sequence model); ndhG, NAD(P)H-quinone oxidoreductase subunit 6, chloroplastic (A6MMR0); ndhE, NAD(P)H-quinone oxidoreductase subunit 4L, chloroplastic (A6MMR1; by sequence model); ndhD, NAD(P)H-quinone oxidoreductase chain 4, chloroplastic (A6MMR3; by sequence model); ndhF, NAD(P)H-quinone oxidoreductase subunit 5, chloroplastic (A6MMR6); ndhB1, NAD(P)H-quinone oxidoreductase subunit 2 A, chloroplastic (P0CC56; by sequence model); ndhB2, NAD(P)H-quinone oxidoreductase subunit 2 B, chloroplastic (P0CC57; by sequence model)
- Draba nemorosa (Woodland whitlowgrass): ndhJ, NAD(P)H-quinone oxidoreductase subunit J, chloroplastic (A4QL22; by sequence model); ndhK, NAD(P)H-quinone oxidoreductase subunit K, chloroplastic (A4QL23; by sequence model); ndhC, NAD(P)H-quinone oxidoreductase subunit 3, chloroplastic (A4QL24; by sequence model); ndhF, NAD(P)H-quinone oxidoreductase subunit 5, chloroplastic (A4QL68); ndhD, NAD(P)H-quinone oxidoreductase chain 4, chloroplastic (A4QL71; by sequence model); ndhE, NAD(P)H-quinone oxidoreductase subunit 4L, chloroplastic (A4QL73; by sequence model); ndhG, NAD(P)H-quinone oxidoreductase subunit 6, chloroplastic (A4QL74); ndhI, NAD(P)H-quinone oxidoreductase subunit I, chloroplastic (A4QL75; by sequence model); ndhA, NAD(P)H-quinone oxidoreductase subunit 1, chloroplastic (A4QL76; by sequence model); ndhH, NAD(P)H-quinone oxidoreductase subunit H, chloroplastic (A4QL77; by sequence model)
- Drimys granadensis: ndhB1, NAD(P)H-quinone oxidoreductase subunit 2 A, chloroplastic (P0CC58; by sequence model); ndhB2, NAD(P)H-quinone oxidoreductase subunit 2 B, chloroplastic (P0CC59; by sequence model); ndhH, NAD(P)H-quinone oxidoreductase subunit H, chloroplastic (Q06GU0; by sequence model); ndhA, NAD(P)H-quinone oxidoreductase subunit 1, chloroplastic (Q06GU1; by sequence model); ndhI, NAD(P)H-quinone oxidoreductase subunit I, chloroplastic (Q06GU2; by sequence model); ndhG, NAD(P)H-quinone oxidoreductase subunit 6, chloroplastic (Q06GU3); ndhE, NAD(P)H-quinone oxidoreductase subunit 4L, chloroplastic (Q06GU4; by sequence model); ndhD, NAD(P)H-quinone oxidoreductase chain 4, chloroplastic (Q06GU6; by sequence model); ndhF, NAD(P)H-quinone oxidoreductase subunit 5, chloroplastic (Q06GU9); ndhC, NAD(P)H-quinone oxidoreductase subunit 3, chloroplastic (Q06GZ2; by sequence model); ndhK, NAD(P)H-quinone oxidoreductase subunit K, chloroplastic (Q06GZ3; by sequence model); ndhJ, NAD(P)H-quinone oxidoreductase subunit J, chloroplastic (Q06GZ4; by sequence model)
- Dugesia mexicana: ndhI, NAD(P)H-quinone oxidoreductase subunit I, chloroplastic (Q8HVT6; by sequence model)
- Dyscritothamnus mirandae: ndhI, NAD(P)H-quinone oxidoreductase subunit I, chloroplastic (Q8HVT5; by sequence model)
- Eatonella nivea (White false tickhead): ndhI, NAD(P)H-quinone oxidoreductase subunit I, chloroplastic (Q8HVT3; by sequence model)
- Eclipta prostrata (False daisy) (Eclipta alba): ndhI, NAD(P)H-quinone oxidoreductase subunit I, chloroplastic (Q8HVQ1; by sequence model)
- Encelia californica (Bush sunflower): ndhI, NAD(P)H-quinone oxidoreductase subunit I, chloroplastic (Q8HVT2; by sequence model)
- Engelmannia peristenia (Engelmann's daisy) (Engelmannia pinnatifida): ndhI, NAD(P)H-quinone oxidoreductase subunit I, chloroplastic (Q8HVT1; by sequence model)
- Ensete ventricosum (Abyssinian banana) (Musa ensete): ndhB, NAD(P)H-quinone oxidoreductase subunit 2, chloroplastic (Q67IK8; by sequence model)
- Enydra sessilis (Smallray swampwort) (Eclipta sessilis): ndhI, NAD(P)H-quinone oxidoreductase subunit I, chloroplastic (Q8HVT0; by sequence model)
- Epilepis petrophiloides (Tickseed) (Coreopsis petrophiloides): ndhI, NAD(P)H-quinone oxidoreductase subunit I, chloroplastic (Q8HVU4; by sequence model)
- Eriophyllum congdonii (Congdon's woolly sunflower): ndhI, NAD(P)H-quinone oxidoreductase subunit I, chloroplastic (Q8HVS7; by sequence model)
- Eriophyllum staechadifolium (Seaside woolly sunflower): ndhI, NAD(P)H-quinone oxidoreductase subunit I, chloroplastic (Q8HVS9; by sequence model)
- Espeletia timotensis (Andean giant rosette) (Coespeletia timotensis): ndhI, NAD(P)H-quinone oxidoreductase subunit I, chloroplastic (Q8HVS6; by sequence model)
- Eucalyptus globulus subsp. globulus (Tasmanian blue gum): ndhB1, NAD(P)H-quinone oxidoreductase subunit 2 A, chloroplastic (P0CC60; by sequence model); ndhB2, NAD(P)H-quinone oxidoreductase subunit 2 B, chloroplastic (P0CC61; by sequence model); ndhH, NAD(P)H-quinone oxidoreductase subunit H, chloroplastic (Q49KU2; by sequence model); ndhA, NAD(P)H-quinone oxidoreductase subunit 1, chloroplastic (Q49KU3; by sequence model); ndhI, NAD(P)H-quinone oxidoreductase subunit I, chloroplastic (Q49KU4; by sequence model); ndhG, NAD(P)H-quinone oxidoreductase subunit 6, chloroplastic (Q49KU5); ndhE, NAD(P)H-quinone oxidoreductase subunit 4L, chloroplastic (Q49KU6; by sequence model); ndhD, NAD(P)H-quinone oxidoreductase chain 4, chloroplastic (Q49KU8; by sequence model); ndhF, NAD(P)H-quinone oxidoreductase subunit 5, chloroplastic (Q49KV1); ndhC, NAD(P)H-quinone oxidoreductase subunit 3, chloroplastic (Q49KZ3; by sequence model); ndhK, NAD(P)H-quinone oxidoreductase subunit K, chloroplastic (Q49KZ4; by sequence model); ndhJ, NAD(P)H-quinone oxidoreductase subunit J, chloroplastic (Q49KZ5; by sequence model)
- Eutetras palmeri: ndhI, NAD(P)H-quinone oxidoreductase subunit I, chloroplastic (Q8HVS5; by sequence model)
- Fagopyrum esculentum subsp. ancestrale (Wild buckwheat): ndhF, NAD(P)H-quinone oxidoreductase subunit 5, chloroplastic (B2XWI8); ndhE, NAD(P)H-quinone oxidoreductase subunit 4L, chloroplastic (B2XWJ3; by sequence model); ndhG, NAD(P)H-quinone oxidoreductase subunit 6, chloroplastic (B2XWJ4); ndhH, NAD(P)H-quinone oxidoreductase subunit H, chloroplastic (B2XWJ7; by sequence model); ndhJ, NAD(P)H-quinone oxidoreductase subunit J, chloroplastic (B2XWK7; by sequence model); ndhK, NAD(P)H-quinone oxidoreductase subunit K, chloroplastic (B2XWK8; by sequence model); ndhC, NAD(P)H-quinone oxidoreductase subunit 3, chloroplastic (B2XWK9; by sequence model)
- Flaveria ramosissima (Yellowtops): ndhF, NAD(P)H-quinone oxidoreductase subunit 5, chloroplastic (Q32238); ndhI, NAD(P)H-quinone oxidoreductase subunit I, chloroplastic (Q8HVS4; by sequence model)
- Florestina pedata (Stevia pedata): ndhI, NAD(P)H-quinone oxidoreductase subunit I, chloroplastic (Q8HVS3; by sequence model)
- Galeana pratensis: ndhI, NAD(P)H-quinone oxidoreductase subunit I, chloroplastic (Q8HVS2; by sequence model)
- Galinsoga quadriradiata (Shaggy soldier) (Peruvian daisy): ndhI, NAD(P)H-quinone oxidoreductase subunit I, chloroplastic (Q8HVS1; by sequence model)
- Gerbera jamesonii (Transvaal daisy): ndhF, NAD(P)H-quinone oxidoreductase subunit 5, chloroplastic (P51100)
- Gloeobacter violaceus (strain ATCC 29082 / PCC 7421): ndhN, NAD(P)H-quinone oxidoreductase subunit N (Q7NEV8; by sequence model); ndhO, NAD(P)H-quinone oxidoreductase subunit O (Q7NFI1; by sequence model); ndhB, NAD(P)H-quinone oxidoreductase subunit 2 (Q7NGP8; by sequence model); ndhH2, NAD(P)H-quinone oxidoreductase subunit H 2 (Q7NI01; by sequence model); ndhK2, NAD(P)H-quinone oxidoreductase subunit K 2 (Q7NI05; by sequence model); ndhH1, NAD(P)H-quinone oxidoreductase subunit H 1 (Q7NI12; by sequence model); ndhA, NAD(P)H-quinone oxidoreductase subunit 1 (Q7NK94; by sequence model); ndhM, NAD(P)H-quinone oxidoreductase subunit M (Q7NKF6; by sequence model); ndhJ, NAD(P)H-quinone oxidoreductase subunit J (Q7NML5; by sequence model); ndhK1, NAD(P)H-quinone oxidoreductase subunit K 1 (Q7NML6; by sequence model); ndhC, NAD(P)H-quinone oxidoreductase subunit 3 (Q7NML7; by sequence model); ndhI, NAD(P)H-quinone oxidoreductase subunit I (Q7NMW1; by sequence model); ndhD, NAD(P)H-quinone oxidoreductase chain 4 (Q7NP39; by sequence model)
- Gloeothece citriformis (strain PCC 7424) (Cyanothece sp. (strain PCC 7424)): ndhN, NAD(P)H-quinone oxidoreductase subunit N (B7KEE5; by sequence model); ndhB, NAD(P)H-quinone oxidoreductase subunit 2 (B7KEZ9; by sequence model); ndhM, NAD(P)H-quinone oxidoreductase subunit M (B7KFF4; by sequence model); ndhO, NAD(P)H-quinone oxidoreductase subunit O (B7KGC8; by sequence model); ndhK, NAD(P)H-quinone oxidoreductase subunit K (B7KJ51; by sequence model); ndhI, NAD(P)H-quinone oxidoreductase subunit I (B7KK60; by sequence model); ndhA, NAD(P)H-quinone oxidoreductase subunit 1 (B7KK61; by sequence model)
- Glycine max (Soybean) (Glycine hispida): ndhB1, NAD(P)H-quinone oxidoreductase subunit 2 A, chloroplastic (P0CC62; by sequence model); ndhB2, NAD(P)H-quinone oxidoreductase subunit 2 B, chloroplastic (P0CC63; by sequence model); ndhJ, NAD(P)H-quinone oxidoreductase subunit J, chloroplastic (P31174; by sequence model); ndhK, NAD(P)H-quinone oxidoreductase subunit K, chloroplastic (P31175; by sequence model); ndhF, NAD(P)H-quinone oxidoreductase subunit 5, chloroplastic (Q2PMM9); ndhD, NAD(P)H-quinone oxidoreductase chain 4, chloroplastic (Q2PMN2; by sequence model); ndhE, NAD(P)H-quinone oxidoreductase subunit 4L, chloroplastic (Q2PMN4; by sequence model); ndhG, NAD(P)H-quinone oxidoreductase subunit 6, chloroplastic (Q2PMN5); ndhI, NAD(P)H-quinone oxidoreductase subunit I, chloroplastic (Q2PMN6; by sequence model); ndhA, NAD(P)H-quinone oxidoreductase subunit 1, chloroplastic (Q2PMN7; by sequence model); ndhH, NAD(P)H-quinone oxidoreductase subunit H, chloroplastic (Q2PMN8; by sequence model); ndhC, NAD(P)H-quinone oxidoreductase subunit 3, chloroplastic (Q2PMU8; by sequence model)
- Gossypium barbadense (Sea Island cotton) (Hibiscus barbadensis): ndhJ, NAD(P)H-quinone oxidoreductase subunit J, chloroplastic (A0ZZ38; by sequence model); ndhK, NAD(P)H-quinone oxidoreductase subunit K, chloroplastic (A0ZZ39; by sequence model); ndhC, NAD(P)H-quinone oxidoreductase subunit 3, chloroplastic (A0ZZ40; by sequence model); ndhF, NAD(P)H-quinone oxidoreductase subunit 5, chloroplastic (A0ZZ82); ndhD, NAD(P)H-quinone oxidoreductase chain 4, chloroplastic (A0ZZ85; by sequence model); ndhE, NAD(P)H-quinone oxidoreductase subunit 4L, chloroplastic (A0ZZ87; by sequence model); ndhG, NAD(P)H-quinone oxidoreductase subunit 6, chloroplastic (A0ZZ88); ndhI, NAD(P)H-quinone oxidoreductase subunit I, chloroplastic (A0ZZ89; by sequence model); ndhA, NAD(P)H-quinone oxidoreductase subunit 1, chloroplastic (A0ZZ90; by sequence model); ndhH, NAD(P)H-quinone oxidoreductase subunit H, chloroplastic (A0ZZ91; by sequence model); ndhB1, NAD(P)H-quinone oxidoreductase subunit 2 A, chloroplastic (P0CC64; by sequence model); ndhB2, NAD(P)H-quinone oxidoreductase subunit 2 B, chloroplastic (P0CC65; by sequence model)
- Gossypium hirsutum (Upland cotton) (Gossypium mexicanum): ndhB1, NAD(P)H-quinone oxidoreductase subunit 2 A, chloroplastic (P0CC66; by sequence model); ndhB2, NAD(P)H-quinone oxidoreductase subunit 2 B, chloroplastic (P0CC67; by sequence model); ndhK, NAD(P)H-quinone oxidoreductase subunit K, chloroplastic (Q2L909; by sequence model); ndhJ, NAD(P)H-quinone oxidoreductase subunit J, chloroplastic (Q2L910; by sequence model); ndhC, NAD(P)H-quinone oxidoreductase subunit 3, chloroplastic (Q2L912; by sequence model); ndhA, NAD(P)H-quinone oxidoreductase subunit 1, chloroplastic (Q2L952; by sequence model); ndhH, NAD(P)H-quinone oxidoreductase subunit H, chloroplastic (Q2L953; by sequence model); ndhD, NAD(P)H-quinone oxidoreductase chain 4, chloroplastic (Q2L955; by sequence model); ndhE, NAD(P)H-quinone oxidoreductase subunit 4L, chloroplastic (Q2L957; by sequence model); ndhG, NAD(P)H-quinone oxidoreductase subunit 6, chloroplastic (Q2L958); ndhI, NAD(P)H-quinone oxidoreductase subunit I, chloroplastic (Q2L959; by sequence model); ndhF, NAD(P)H-quinone oxidoreductase subunit 5, chloroplastic (Q2L960)
- Greenmaniella resinosa (Zaluzania resinosa): ndhI, NAD(P)H-quinone oxidoreductase subunit I, chloroplastic (Q8HVS0; by sequence model)
- Guardiola tulocarpus: ndhI, NAD(P)H-quinone oxidoreductase subunit I, chloroplastic (Q8HVR9; by sequence model)
- Guizotia abyssinica (Niger) (Ramtilla): ndhJ, NAD(P)H-quinone oxidoreductase subunit J, chloroplastic (B2LMJ6; by sequence model); ndhK, NAD(P)H-quinone oxidoreductase subunit K, chloroplastic (B2LMJ7; by sequence model); ndhC, NAD(P)H-quinone oxidoreductase subunit 3, chloroplastic (B2LMJ8; by sequence model); ndhH, NAD(P)H-quinone oxidoreductase subunit H, chloroplastic (B2LMP2; by sequence model); ndhG, NAD(P)H-quinone oxidoreductase subunit 6, chloroplastic (B2LMP5); ndhE, NAD(P)H-quinone oxidoreductase subunit 4L, chloroplastic (B2LMP6; by sequence model); ndhD, NAD(P)H-quinone oxidoreductase chain 4, chloroplastic (B2LMP8; by sequence model); ndhF, NAD(P)H-quinone oxidoreductase subunit 5, chloroplastic (B2LMQ1); ndhB1, NAD(P)H-quinone oxidoreductase subunit 2 A, chloroplastic (P0CC68; by sequence model); ndhB2, NAD(P)H-quinone oxidoreductase subunit 2 B, chloroplastic (P0CC69; by sequence model)
- Helenium bigelovii (Bigelow's sneezeweed) (Helenium puberulum var. bigelovii): ndhI, NAD(P)H-quinone oxidoreductase subunit I, chloroplastic (Q8HVR8; by sequence model)
- Helianthus annuus (Common sunflower): ndhB1, NAD(P)H-quinone oxidoreductase subunit 2 A, chloroplastic (P0CC70; by sequence model); ndhB2, NAD(P)H-quinone oxidoreductase subunit 2 B, chloroplastic (P0CC71; by sequence model); ndhD, NAD(P)H-quinone oxidoreductase chain 4, chloroplastic (Q1KXQ3; by sequence model); ndhE, NAD(P)H-quinone oxidoreductase subunit 4L, chloroplastic (Q1KXQ5; by sequence model); ndhG, NAD(P)H-quinone oxidoreductase subunit 6, chloroplastic (Q1KXQ6); ndhA, NAD(P)H-quinone oxidoreductase subunit 1, chloroplastic (Q1KXQ8; by sequence model); ndhH, NAD(P)H-quinone oxidoreductase subunit H, chloroplastic (Q1KXQ9; by sequence model); ndhC, NAD(P)H-quinone oxidoreductase subunit 3, chloroplastic (Q1KXV4; by sequence model); ndhK, NAD(P)H-quinone oxidoreductase subunit K, chloroplastic (Q1KXV5; by sequence model); ndhJ, NAD(P)H-quinone oxidoreductase subunit J, chloroplastic (Q1KXV6; by sequence model); ndhF, NAD(P)H-quinone oxidoreductase subunit 5, chloroplastic (Q32384); ndhI, NAD(P)H-quinone oxidoreductase subunit I, chloroplastic (Q8HVR7; by sequence model)
- Hofmeisteria fasciculata (Helogyne fasciculata): ndhI, NAD(P)H-quinone oxidoreductase subunit I, chloroplastic (Q8HVR6; by sequence model)
- Hordeum vulgare (Barley): ndhC, NAD(P)H-quinone oxidoreductase subunit 3, chloroplastic (A1E9J6; by sequence model); ndhD, NAD(P)H-quinone oxidoreductase chain 4, chloroplastic (O03060); ndhH, NAD(P)H-quinone oxidoreductase subunit H, chloroplastic (O98691; by sequence model); ndhI, NAD(P)H-quinone oxidoreductase subunit I, chloroplastic (O98692; by sequence model); ndhG, NAD(P)H-quinone oxidoreductase subunit 6, chloroplastic (O98693); ndhB1, NAD(P)H-quinone oxidoreductase subunit 2 A, chloroplastic (P0CC72; by sequence model); ndhB2, NAD(P)H-quinone oxidoreductase subunit 2 B, chloroplastic (P0CC73; by sequence model); ndhE, NAD(P)H-quinone oxidoreductase subunit 4L, chloroplastic (P69378; by sequence model); ndhA, NAD(P)H-quinone oxidoreductase subunit 1, chloroplastic (P92432; by sequence model); ndhF, NAD(P)H-quinone oxidoreductase subunit 5, chloroplastic (Q32440); ndhJ, NAD(P)H-quinone oxidoreductase subunit J, chloroplastic (Q7GT16; by sequence model); ndhK, NAD(P)H-quinone oxidoreductase subunit K, chloroplastic (Q85XC3; by sequence model)
- Hulsea algida (Pacific hulsea): ndhI, NAD(P)H-quinone oxidoreductase subunit I, chloroplastic (Q8HVR5; by sequence model)
- Huperzia lucidula (Shining clubmoss) (Lycopodium lucidulum): ndhB, NAD(P)H-quinone oxidoreductase subunit 2, chloroplastic (Q5SCY2; by sequence model); ndhG, NAD(P)H-quinone oxidoreductase subunit 6, chloroplastic (Q5SCZ0); ndhI, NAD(P)H-quinone oxidoreductase subunit I, chloroplastic (Q5SCZ1; by sequence model); ndhA, NAD(P)H-quinone oxidoreductase subunit 1, chloroplastic (Q5SCZ2; by sequence model); ndhH, NAD(P)H-quinone oxidoreductase subunit H, chloroplastic (Q5SCZ3; by sequence model); ndhD, NAD(P)H-quinone oxidoreductase chain 4, chloroplastic (Q5SCZ6; by sequence model); ndhE, NAD(P)H-quinone oxidoreductase subunit 4L, chloroplastic (Q5SCZ8; by sequence model); ndhF, NAD(P)H-quinone oxidoreductase subunit 5, chloroplastic (Q5SCZ9); ndhK, NAD(P)H-quinone oxidoreductase subunit K, chloroplastic (Q5SD03); ndhC, NAD(P)H-quinone oxidoreductase subunit 3, chloroplastic (Q5SD04; by sequence model)
- Hymenopappus filifolius var. filifolius (Fineleaf hymenopappus): ndhI, NAD(P)H-quinone oxidoreductase subunit I, chloroplastic (Q8HVR4; by sequence model)
- Hymenoxys lemmonii (Lemmon's rubberweed): ndhI, NAD(P)H-quinone oxidoreductase subunit I, chloroplastic (Q8HVR3; by sequence model)
- Ichthyothere terminalis: ndhI, NAD(P)H-quinone oxidoreductase subunit I, chloroplastic (Q8HVR2; by sequence model)
- Idiopappus quitensis (Idiopappus saloyensis): ndhI, NAD(P)H-quinone oxidoreductase subunit I, chloroplastic (Q8HVR1; by sequence model)
- Illicium oligandrum (Star anise): ndhJ, NAD(P)H-quinone oxidoreductase subunit J, chloroplastic (A6MMU7; by sequence model); ndhK, NAD(P)H-quinone oxidoreductase subunit K, chloroplastic (A6MMU8; by sequence model); ndhC, NAD(P)H-quinone oxidoreductase subunit 3, chloroplastic (A6MMU9; by sequence model); ndhF, NAD(P)H-quinone oxidoreductase subunit 5, chloroplastic (A6MMZ2); ndhD, NAD(P)H-quinone oxidoreductase chain 4, chloroplastic (A6MMZ5; by sequence model); ndhE, NAD(P)H-quinone oxidoreductase subunit 4L, chloroplastic (A6MMZ7; by sequence model); ndhG, NAD(P)H-quinone oxidoreductase subunit 6, chloroplastic (A6MMZ8); ndhI, NAD(P)H-quinone oxidoreductase subunit I, chloroplastic (A6MMZ9; by sequence model); ndhA, NAD(P)H-quinone oxidoreductase subunit 1, chloroplastic (A6MN00; by sequence model); ndhH, NAD(P)H-quinone oxidoreductase subunit H, chloroplastic (A6MN01; by sequence model); ndhB1, NAD(P)H-quinone oxidoreductase subunit 2 A, chloroplastic (P0CC74; by sequence model); ndhB2, NAD(P)H-quinone oxidoreductase subunit 2 B, chloroplastic (P0CC75; by sequence model)
- Ipomoea purpurea (Common morning glory) (Pharbitis purpurea): ndhJ, NAD(P)H-quinone oxidoreductase subunit J, chloroplastic (A7Y3E0; by sequence model); ndhK, NAD(P)H-quinone oxidoreductase subunit K, chloroplastic (A7Y3E1; by sequence model); ndhC, NAD(P)H-quinone oxidoreductase subunit 3, chloroplastic (A7Y3E3; by sequence model); ndhH, NAD(P)H-quinone oxidoreductase subunit H, chloroplastic (A7Y3K5; by sequence model); ndhF, NAD(P)H-quinone oxidoreductase subunit 5, chloroplastic (A7Y3K7); ndhD, NAD(P)H-quinone oxidoreductase chain 4, chloroplastic (A7Y3L2; by sequence model); ndhE, NAD(P)H-quinone oxidoreductase subunit 4L, chloroplastic (A7Y3L4; by sequence model); ndhG, NAD(P)H-quinone oxidoreductase subunit 6, chloroplastic (A7Y3L7); ndhB1, NAD(P)H-quinone oxidoreductase subunit 2 A, chloroplastic (P0CC76; by sequence model); ndhB2, NAD(P)H-quinone oxidoreductase subunit 2 B, chloroplastic (P0CC77; by sequence model)
- Jaegeria hirta (Botao de ouro) (Acmella hirta): ndhI, NAD(P)H-quinone oxidoreductase subunit I, chloroplastic (Q8HVQ9; by sequence model)
- Jasminum nudiflorum (Winter jasmine): ndhB1, NAD(P)H-quinone oxidoreductase subunit 2 A, chloroplastic (P0CC78; by sequence model); ndhB2, NAD(P)H-quinone oxidoreductase subunit 2 B, chloroplastic (P0CC79; by sequence model); ndhH, NAD(P)H-quinone oxidoreductase subunit H, chloroplastic (Q06R74; by sequence model); ndhA, NAD(P)H-quinone oxidoreductase subunit 1, chloroplastic (Q06R75; by sequence model); ndhI, NAD(P)H-quinone oxidoreductase subunit I, chloroplastic (Q06R76; by sequence model); ndhG, NAD(P)H-quinone oxidoreductase subunit 6, chloroplastic (Q06R77); ndhE, NAD(P)H-quinone oxidoreductase subunit 4L, chloroplastic (Q06R78; by sequence model); ndhD, NAD(P)H-quinone oxidoreductase chain 4, chloroplastic (Q06R80; by sequence model); ndhF, NAD(P)H-quinone oxidoreductase subunit 5, chloroplastic (Q06R83); ndhC, NAD(P)H-quinone oxidoreductase subunit 3, chloroplastic (Q06RC4; by sequence model); ndhK, NAD(P)H-quinone oxidoreductase subunit K, chloroplastic (Q06RC5; by sequence model); ndhJ, NAD(P)H-quinone oxidoreductase subunit J, chloroplastic (Q06RC6; by sequence model)
- Jaumea carnosa (Marsh jaumea) (Coinogyne carnosa): ndhI, NAD(P)H-quinone oxidoreductase subunit I, chloroplastic (Q8HVQ8; by sequence model)
- Kingianthus paradoxus: ndhI, NAD(P)H-quinone oxidoreductase subunit I, chloroplastic (Q8HVQ7; by sequence model)
- Lactuca sativa (Garden lettuce): ndhB1, NAD(P)H-quinone oxidoreductase subunit 2 A, chloroplastic (P0CC80; by sequence model); ndhB2, NAD(P)H-quinone oxidoreductase subunit 2 B, chloroplastic (P0CC81; by sequence model); ndhD, NAD(P)H-quinone oxidoreductase chain 4, chloroplastic (Q1KXG6; by sequence model); ndhF, NAD(P)H-quinone oxidoreductase subunit 5, chloroplastic (Q32539); ndhH, NAD(P)H-quinone oxidoreductase subunit H, chloroplastic (Q332S1; by sequence model); ndhA, NAD(P)H-quinone oxidoreductase subunit 1, chloroplastic (Q332S2; by sequence model); ndhI, NAD(P)H-quinone oxidoreductase subunit I, chloroplastic (Q332S3; by sequence model); ndhG, NAD(P)H-quinone oxidoreductase subunit 6, chloroplastic (Q332S4); ndhE, NAD(P)H-quinone oxidoreductase subunit 4L, chloroplastic (Q332S5; by sequence model); ndhC, NAD(P)H-quinone oxidoreductase subunit 3, chloroplastic (Q332X3; by sequence model); ndhK, NAD(P)H-quinone oxidoreductase subunit K, chloroplastic (Q332X4; by sequence model); ndhJ, NAD(P)H-quinone oxidoreductase subunit J, chloroplastic (Q332X5; by sequence model)
- Lagophylla ramosissima (Branched hareleaf): ndhI, NAD(P)H-quinone oxidoreductase subunit I, chloroplastic (Q8HVQ6; by sequence model)
- Laphamia lindheimeri (Lindheimer's rockdaisy) (Perityle lindheimeri): ndhI, NAD(P)H-quinone oxidoreductase subunit I, chloroplastic (Q8HVN2; by sequence model)
- Lasianthaea macrocephala (Lipochaeta macrocephala): ndhI, NAD(P)H-quinone oxidoreductase subunit I, chloroplastic (Q8HVQ5; by sequence model)
- Layia heterotricha (Paleyellow tidytips): ndhI, NAD(P)H-quinone oxidoreductase subunit I, chloroplastic (Q8HVQ4; by sequence model)
- Lemna minor (Common duckweed): ndhJ, NAD(P)H-quinone oxidoreductase subunit J, chloroplastic (A9L999; by sequence model); ndhK, NAD(P)H-quinone oxidoreductase subunit K, chloroplastic (A9L9A0; by sequence model); ndhC, NAD(P)H-quinone oxidoreductase subunit 3, chloroplastic (A9L9A1; by sequence model); ndhF, NAD(P)H-quinone oxidoreductase subunit 5, chloroplastic (A9L9E4); ndhD, NAD(P)H-quinone oxidoreductase chain 4, chloroplastic (A9L9E7; by sequence model); ndhE, NAD(P)H-quinone oxidoreductase subunit 4L, chloroplastic (A9L9E9; by sequence model); ndhG, NAD(P)H-quinone oxidoreductase subunit 6, chloroplastic (A9L9F0); ndhH, NAD(P)H-quinone oxidoreductase subunit H, chloroplastic (A9L9F3; by sequence model); ndhB1, NAD(P)H-quinone oxidoreductase subunit 2 A, chloroplastic (P0CC82; by sequence model); ndhB2, NAD(P)H-quinone oxidoreductase subunit 2 B, chloroplastic (P0CC83; by sequence model)
- Lepidium virginicum (Virginia pepperweed): ndhJ, NAD(P)H-quinone oxidoreductase subunit J, chloroplastic (A4QLA9; by sequence model); ndhK, NAD(P)H-quinone oxidoreductase subunit K, chloroplastic (A4QLB0; by sequence model); ndhC, NAD(P)H-quinone oxidoreductase subunit 3, chloroplastic (A4QLB1; by sequence model); ndhF, NAD(P)H-quinone oxidoreductase subunit 5, chloroplastic (A4QLF6); ndhD, NAD(P)H-quinone oxidoreductase chain 4, chloroplastic (A4QLF9; by sequence model); ndhE, NAD(P)H-quinone oxidoreductase subunit 4L, chloroplastic (A4QLG1; by sequence model); ndhG, NAD(P)H-quinone oxidoreductase subunit 6, chloroplastic (A4QLG2); ndhI, NAD(P)H-quinone oxidoreductase subunit I, chloroplastic (A4QLG3; by sequence model); ndhA, NAD(P)H-quinone oxidoreductase subunit 1, chloroplastic (A4QLG4; by sequence model); ndhH, NAD(P)H-quinone oxidoreductase subunit H, chloroplastic (A4QLG5; by sequence model)
